Pathway figure: A system biology approach for the study of cell–cell interactions
Paper: Cell–cell interaction in the heart via Wnt/β-catenin pathway after cardiac injury. Arjun Deb. Cardiovasc Res. 2014 May 1;102(2):214-223. PMC3989450, F6

Caption: A system biology approach for the study of cell–cell interactions. (A) Cell populations in the uninjured heart, each cell population can be thought of as a module (dashed boxes). (B) Following an environmental perturbation, each cell population exhibits (C) changes in genomic, proteomic, and metabolomic profiles, and new populations are also recruited such as inflammatory cells and cardiac progenitor cells (illustrated here as an example). (D) Changes in each cell population result in specific functional changes such as myocyte hypertrophy or fibroblast proliferation (thus each module is associated with specific functional changes with a defined environmental perturbation). (E) Functional changes in each cell population (module) result in organ-wide changes (such as increased cardiac mass and increased blood flow to enhance angiogenesis). The functional effects occurring in each module are critical for supporting organ function (e.g. increased blood flow supporting increased muscle mass). (F) (i) Appropriate and proportionate changes (green arrows) lead to organ-wide compensation and preservation of ejection fraction (EF), but (ii and iii) modular changes not commensurate with the demand (red bars) result in maladaptation and declining EF. (ii) Appropriate hypertrophy and appropriate fibrotic response but inappropriate decrease in blood flow cannot sustain organ compensation (thus, changes exclusively occurring in the endothelial cell module can be modelled against appropriate changes in the muscle and fibroblast module for predicting how a vascular response affects cardiac function after hypertrophy). (iii) Similarly, inappropriate changes in the fibroblast module cannot maintain cardiac function even with appropriate degrees of compensation from the muscle and endothelium modules. Green arrows indicate appropriate degree of compensation, while red bars indicate an inappropriate degree of compensation.
